[phosphorylase] phosphatase
EC 3.1.3.17
Class: Hydrolases > Acting on ester bonds > Phosphoric-monoester hydrolases
Systematic name: [phosphorylase a] phosphohydrolase
Also called: PR-enzyme; phosphorylase a phosphatase; glycogen phosphorylase phosphatase; protein phosphatase C; type 1 protein phosphatase

Reaction:
* [phosphorylase a] + 4 H2O = 2 [phosphorylase b] + 4 phosphate

Reactions in KEGG:
* Phosphorylase a + 4 H2O <=> 2 Phosphorylase b + 4 Orthophosphate (R00077)

Substrates:
* [phosphorylase a]; H2O

Products:
* [phosphorylase b]; phosphate

History:
* EC 3.1.3.17 created 1961

References:
* Brandt H et al. Purification and properties of rabbit liver phosphorylase phosphatase. J Biol Chem 250:8038-44 (1975) PMID:240850
* GRAVES DJ et al. Specificity studies on muscle phosphorylase phosphatase. J Biol Chem 235:805-9 (1960) PMID:13829077
* RALL TW et al. The interconversion of phosphorylase a and phosphorylase b from dog heart muscle. Biochim Biophys Acta 20:69-76 (1956) PMID:13315351
